Pathway: AMP biosynthesis via salvage pathway
Organism: Francisella tularensis subsp. holarctica (strain FTNF002-00 / FTA)

Class: Purine metabolism

Sub-pathway: AMP from ADP
Step 1 of 1: Adenylate kinase, gene adk (FTA_0840), UniProt A7NBG3, EC 2.7.4.3
  AMP + ATP = 2 ADP [RHEA:12973]
  Location: Cytoplasm
  Evidence for the pathway: by sequence model

Sub-pathway: AMP from adenine
Step 1 of 1: Adenine phosphoribosyltransferase, gene apt (FTA_1888), UniProt A7NEG0, EC 2.4.2.7
  AMP + diphosphate = 5-phospho-alpha-D-ribose 1-diphosphate + adenine [RHEA:16609]
  Location: Cytoplasm
  Evidence for the pathway: by sequence model
